Recon3D: Transport, extracellular (part 7 of 15)
Organism: Homo sapiens
2651 reactions and 291 genes.

996. Major Facilitator(MFS) TCDB:2.A.1.19.1
   Acetylcholine [extracellular space] <-> Acetylcholine [cytosol]
   Genes: SLC22A1

997. Resistance-Nodulation-Cell Division (RND) TCDB:2.A.60.1.14
   Dopamine [extracellular space] + Reduced glutathione [cytosol] + Bicarbonate [cytosol] <-> Dopamine [cytosol] + Reduced glutathione [extracellular space] + Bicarbonate [extracellular space]
   Genes: SLCO1A2

998. DOPAt4 LPAREN 2 RPAREN r
   Dopamine [extracellular space] + 2 Sodium [extracellular space] <-> Dopamine [cytosol] + 2 Sodium [cytosol]
   Genes: SLC6A2 or SLC6A3

999. Dopamine uniport
   Dopamine [extracellular space] <-> Dopamine [cytosol]
   Genes: SLC22A3 or SLC22A2 or SLC22A2 or SLC22A5

1000. Secretion of Dopamine via Secretory Vesicle (ATP Driven)
   ATP [cytosol] + Dopamine [cytosol] + H2O [cytosol] -> ADP [cytosol] + Dopamine [extracellular space] + H+ [cytosol] + Phosphate [cytosol]
   Genes: SLC18A1 or SLC18A2

1001. Dopa Transport by Ent4
   Dopamine [extracellular space] + H+ [extracellular space] <-> Dopamine [cytosol] + H+ [cytosol]
   Genes: SLC29A4

1002. HMR 9614
   Dopamine [extracellular space] + Sodium [extracellular space] -> Dopamine [cytosol] + Sodium [cytosol]
   Genes: SLC6A3

1003. Resistance-Nodulation-Cell Division (RND) TCDB:2.A.60.1.2
   Reduced glutathione [cytosol] + Bicarbonate [cytosol] + Leukotriene D4 ER [extracellular space] <-> Reduced glutathione [extracellular space] + Bicarbonate [extracellular space] + Leukotriene D4 ER [cytosol]
   Genes: SLCO2A1

1004. Resistance-Nodulation-Cell Division (RND) TCDB:2.A.60.1.2
   Reduced glutathione [cytosol] + Bicarbonate [cytosol] + Leukotriene A4 cytosol [extracellular space] <-> Reduced glutathione [extracellular space] + Bicarbonate [extracellular space] + Leukotriene A4 cytosol [cytosol]
   Genes: SLCO2A1

1005. Resistance-Nodulation-Cell Division (RND) TCDB:2.A.60.1.2
   Reduced glutathione [cytosol] + Bicarbonate [cytosol] + Leukotriene F4 cytosol [extracellular space] <-> Reduced glutathione [extracellular space] + Bicarbonate [extracellular space] + Leukotriene F4 cytosol [cytosol]
   Genes: SLCO2A1

1006. Resistance-Nodulation-Cell Division (RND) TCDB:2.A.60.1.2
   Prostaglandin A1(1-) [extracellular space] + Reduced glutathione [cytosol] + Bicarbonate [cytosol] <-> Prostaglandin A1(1-) [cytosol] + Reduced glutathione [extracellular space] + Bicarbonate [extracellular space]
   Genes: SLCO2A1

1007. Organic anion transporter 5 Utilized transport
   Prostaglandin A1(1-) [extracellular space] <-> Prostaglandin A1(1-) [cytosol]
   Genes: SLC22A10

1008. Resistance-Nodulation-Cell Division (RND) TCDB:2.A.60.1.2
   Prostaglandin-b2 [extracellular space] + Reduced glutathione [cytosol] + Bicarbonate [cytosol] <-> Prostaglandin-b2 [cytosol] + Reduced glutathione [extracellular space] + Bicarbonate [extracellular space]
   Genes: SLCO2A1

1009. Organic anion transporter 5 Utilized transport
   Prostaglandin-b2 [extracellular space] <-> Prostaglandin-b2 [cytosol]
   Genes: SLC22A10

1010. Resistance-Nodulation-Cell Division (RND) TCDB:2.A.60.1.2
   Prostaglandin C1(1-) [extracellular space] + Reduced glutathione [cytosol] + Bicarbonate [cytosol] <-> Prostaglandin C1(1-) [cytosol] + Reduced glutathione [extracellular space] + Bicarbonate [extracellular space]
   Genes: SLCO2A1

1011. Organic anion transporter 5 Utilized transport
   Prostaglandin C1(1-) [extracellular space] <-> Prostaglandin C1(1-) [cytosol]
   Genes: SLC22A10

1012. Resistance-Nodulation-Cell Division (RND) TCDB:2.A.60.1.2
   Reduced glutathione [cytosol] + Bicarbonate [cytosol] + Prostaglandin D2 [extracellular space] <-> Reduced glutathione [extracellular space] + Bicarbonate [extracellular space] + Prostaglandin D2 [cytosol]
   Genes: SLCO2A1

1013. Resistance-Nodulation-Cell Division (RND) TCDB:2.A.60.1.2
   Prostaglandin-d3 [extracellular space] + Reduced glutathione [cytosol] + Bicarbonate [cytosol] <-> Prostaglandin-d3 [cytosol] + Reduced glutathione [extracellular space] + Bicarbonate [extracellular space]
   Genes: SLCO2A1

1014. Organic anion transporter 5 Utilized transport
   Prostaglandin-d3 [extracellular space] <-> Prostaglandin-d3 [cytosol]
   Genes: SLC22A10

1015. Resistance-Nodulation-Cell Division (RND) TCDB:2.A.60.1.2
   Reduced glutathione [cytosol] + Bicarbonate [cytosol] + Prostaglandin E1 [extracellular space] <-> Reduced glutathione [extracellular space] + Bicarbonate [extracellular space] + Prostaglandin E1 [cytosol]
   Genes: SLCO2A1

1016. Resistance-Nodulation-Cell Division (RND) TCDB:2.A.60.1.2
   Prostaglandin E3 [extracellular space] + Reduced glutathione [cytosol] + Bicarbonate [cytosol] <-> Prostaglandin E3 [cytosol] + Reduced glutathione [extracellular space] + Bicarbonate [extracellular space]
   Genes: SLCO2A1

1017. Transport of Prostaglandin E3, Lactate Antiport
   Prostaglandin E3 [cytosol] + L-Lactate [extracellular space] <-> Prostaglandin E3 [extracellular space] + L-Lactate [cytosol]

1018. Resistance-Nodulation-Cell Division (RND) TCDB:2.A.60.1.5
   S-glutathionyl-ethacrynic-acid [cytosol] + Prostaglandin E3 [extracellular space] + Bicarbonate [cytosol] -> S-glutathionyl-ethacrynic-acid [extracellular space] + Prostaglandin E3 [cytosol] + Bicarbonate [extracellular space]
   Genes: SLCO1B1

1019. Organic anion transporter 5 Utilized transport
   Prostaglandin E3 [extracellular space] <-> Prostaglandin E3 [cytosol]
   Genes: SLC22A10

1020. Prostaglandin transport via bicarbonate countertransport
   Bicarbonate [cytosol] + Prostaglandin D2 [extracellular space] <-> Bicarbonate [extracellular space] + Prostaglandin D2 [cytosol]
   Genes: SLCO2A1

1021. Prostaglandin H2 transport
   Bicarbonate [cytosol] + Prostaglandin H2 [extracellular space] <-> Bicarbonate [extracellular space] + Prostaglandin H2 [cytosol]

1022. T3 transport via bicarbonate countertransport
   Bicarbonate [cytosol] + Triiodothyronine [extracellular space] <-> Bicarbonate [extracellular space] + Triiodothyronine [cytosol]
   Genes: SLCO1B3 or SLCO4A1 or SLCO1B1 or SLCO1A2 or SLCO1C1

1023. Bicarbonate transport (Na/HCO3 2:1 cotransport)
   Bicarbonate [extracellular space] + 2 Sodium [extracellular space] -> Bicarbonate [cytosol] + 2 Sodium [cytosol]
   Genes: SLC4A5

1024. Resistance-Nodulation-Cell Division (RND) TCDB:2.A.60.1.14
   Reverse-triiodthyronine [extracellular space] + Glutathionyl-leuc4 [cytosol] + Bicarbonate [cytosol] -> Reverse-triiodthyronine [cytosol] + Glutathionyl-leuc4 [extracellular space] + Bicarbonate [extracellular space]
   Genes: SLCO1A2

1025. Resistance-Nodulation-Cell Division (RND) TCDB:2.A.60.1.2
   Prostaglandin-f1alpha [extracellular space] + Reduced glutathione [cytosol] + Bicarbonate [cytosol] <-> Prostaglandin-f1alpha [cytosol] + Reduced glutathione [extracellular space] + Bicarbonate [extracellular space]
   Genes: SLCO2A1

1026. Organic anion transporter 5 Utilized transport
   Prostaglandin-f1alpha [extracellular space] <-> Prostaglandin-f1alpha [cytosol]
   Genes: SLC22A10

1027. Folate Transport by OATP
   Folate [extracellular space] + Bicarbonate [cytosol] <-> Folate [cytosol] + Bicarbonate [extracellular space]
   Genes: SLCO1B1 or SLCO1A2

1028. 12-Dehydrocholic acid transport via bicarbonate countertransport
   12-Dehydrocholic acid; 12-Oxodeoxycholic acid; 12oxo-3alpha,7alpha-Dihydroxy-5beta-cholan-24-oic acid [extracellular space] + Bicarbonate [cytosol] <-> 12-Dehydrocholic acid; 12-Oxodeoxycholic acid; 12oxo-3alpha,7alpha-Dihydroxy-5beta-cholan-24-oic acid [cytosol] + Bicarbonate [extracellular space]
   Genes: SLCO1B3 or SLCO1B1 or SLC51B or SLC51A

1029. 12-Dehydrocholic acid ABC bile acid transporter
   12-Dehydrocholic acid; 12-Oxodeoxycholic acid; 12oxo-3alpha,7alpha-Dihydroxy-5beta-cholan-24-oic acid [cytosol] + ATP [cytosol] + H2O [cytosol] -> 12-Dehydrocholic acid; 12-Oxodeoxycholic acid; 12oxo-3alpha,7alpha-Dihydroxy-5beta-cholan-24-oic acid [extracellular space] + ADP [cytosol] + H+ [cytosol] + Phosphate [cytosol]
   Genes: ABCC3 or ABCB11 or ABCC3 or ABCC3 or ABCC2 or ABCC4

1030. 12-Dehydrocholic acid transport via sodium cotransport
   12-Dehydrocholic acid; 12-Oxodeoxycholic acid; 12oxo-3alpha,7alpha-Dihydroxy-5beta-cholan-24-oic acid [extracellular space] + 2 Sodium [extracellular space] -> 12-Dehydrocholic acid; 12-Oxodeoxycholic acid; 12oxo-3alpha,7alpha-Dihydroxy-5beta-cholan-24-oic acid [cytosol] + 2 Sodium [cytosol]
   Genes: SLC10A1 or SLC10A2

1031. 3-Dehydrochenodeoxycholic acid transport via bicarbonate countertransport
   3-Dehydrochenodeoxychollyc acid; 7oxo-3alpha-hydroxy-5beta-cholan-24-oic acid [extracellular space] + Bicarbonate [cytosol] <-> 3-Dehydrochenodeoxychollyc acid; 7oxo-3alpha-hydroxy-5beta-cholan-24-oic acid [cytosol] + Bicarbonate [extracellular space]
   Genes: SLCO1B3 or SLCO1B1 or SLC51B or SLC51A

1032. 3-Dehydrochenodeoxycholic acid ABC bile acid transporter
   3-Dehydrochenodeoxychollyc acid; 7oxo-3alpha-hydroxy-5beta-cholan-24-oic acid [cytosol] + ATP [cytosol] + H2O [cytosol] -> 3-Dehydrochenodeoxychollyc acid; 7oxo-3alpha-hydroxy-5beta-cholan-24-oic acid [extracellular space] + ADP [cytosol] + H+ [cytosol] + Phosphate [cytosol]
   Genes: ABCC3 or ABCB11 or ABCC3 or ABCC3 or ABCC2 or ABCC4

1033. 3-Dehydrochenodeoxycholic acid transport via sodium cotransport
   3-Dehydrochenodeoxychollyc acid; 7oxo-3alpha-hydroxy-5beta-cholan-24-oic acid [extracellular space] + 2 Sodium [extracellular space] -> 3-Dehydrochenodeoxychollyc acid; 7oxo-3alpha-hydroxy-5beta-cholan-24-oic acid [cytosol] + 2 Sodium [cytosol]
   Genes: SLC10A1 or SLC10A2

1034. 3-dehydro-deoxycholic acid transport via bicarbonate countertransport
   3-dehydro-Deoxycholate [extracellular space] + Bicarbonate [cytosol] <-> 3-dehydro-Deoxycholate [cytosol] + Bicarbonate [extracellular space]
   Genes: SLCO1B3 or SLCO1B1 or SLC51B or SLC51A

1035. 3-dehydro-deoxycholic acid ABC bile acid transporter
   3-dehydro-Deoxycholate [cytosol] + ATP [cytosol] + H2O [cytosol] -> 3-dehydro-Deoxycholate [extracellular space] + ADP [cytosol] + H+ [cytosol] + Phosphate [cytosol]
   Genes: ABCC3 or ABCB11 or ABCC3 or ABCC3 or ABCC2

1036. 3-dehydro-deoxycholic acid transport via sodium cotransport
   3-dehydro-Deoxycholate [extracellular space] + 2 Sodium [extracellular space] -> 3-dehydro-Deoxycholate [cytosol] + 2 Sodium [cytosol]
   Genes: SLC10A1 or SLC10A2

1037. 3-dehydro-lithocholic acid transport via bicarbonate countertransport
   3-dehydro-Lithocholate [extracellular space] + Bicarbonate [cytosol] <-> 3-dehydro-Lithocholate [cytosol] + Bicarbonate [extracellular space]
   Genes: SLCO1B3 or SLCO1B1 or SLC51B or SLC51A

1038. 3-dehydro-lithocholic acid ABC bile acid transporter
   3-dehydro-Lithocholate [cytosol] + ATP [cytosol] + H2O [cytosol] -> 3-dehydro-Lithocholate [extracellular space] + ADP [cytosol] + H+ [cytosol] + Phosphate [cytosol]
   Genes: ABCC3 or ABCB11 or ABCC3 or ABCC3 or ABCC2

1039. 3-dehydro-lithocholic acid transport via sodium cotransport
   3-dehydro-Lithocholate [extracellular space] + 2 Sodium [extracellular space] -> 3-dehydro-Lithocholate [cytosol] + 2 Sodium [cytosol]
   Genes: SLC10A1 or SLC10A2

1040. Resistance-Nodulation-Cell Division (RND) TCDB:2.A.60.1.14
   Reverse-triiodthyronine [extracellular space] + S-glutathionyl-2-4-dinitrobenzene [cytosol] + Bicarbonate [cytosol] -> Reverse-triiodthyronine [cytosol] + S-glutathionyl-2-4-dinitrobenzene [extracellular space] + Bicarbonate [extracellular space]
   Genes: SLCO1A2

1041. Resistance-Nodulation-Cell Division (RND) TCDB:2.A.60.1.14
   Glutathionyl-leuc4 [cytosol] + Bicarbonate [cytosol] + Prostaglandin E2 [extracellular space] -> Glutathionyl-leuc4 [extracellular space] + Bicarbonate [extracellular space] + Prostaglandin E2 [cytosol]
   Genes: SLCO1A2

1042. Prostaglandin uniport
   Prostaglandin E2 [extracellular space] <-> Prostaglandin E2 [cytosol]
   Genes: SLC22A2 or SLC22A2 or SLC22A1

1043. Prostaglandine E2 transport (ATP-dependent)
   ATP [cytosol] + H2O [cytosol] + Prostaglandin E2 [cytosol] -> ADP [cytosol] + H+ [cytosol] + Phosphate [cytosol] + Prostaglandin E2 [extracellular space]
   Genes: ABCC4

1044. Resistance-Nodulation-Cell Division (RND) TCDB:2.A.60.1.14
   S-glutathionyl-ethacrynic-acid [cytosol] + Bicarbonate [cytosol] + Prostaglandin E2 [extracellular space] -> S-glutathionyl-ethacrynic-acid [extracellular space] + Bicarbonate [extracellular space] + Prostaglandin E2 [cytosol]
   Genes: SLCO1A2

1045. Resistance-Nodulation-Cell Division (RND) TCDB:2.A.60.1.14
   S-glutathionyl-2-4-dinitrobenzene [cytosol] + Bicarbonate [cytosol] + Prostaglandin E2 [extracellular space] -> S-glutathionyl-2-4-dinitrobenzene [extracellular space] + Bicarbonate [extracellular space] + Prostaglandin E2 [cytosol]
   Genes: SLCO1A2

1046. Resistance-Nodulation-Cell Division (RND) TCDB:2.A.60.1.5
   S-glutathionyl-2-4-dinitrobenzene [cytosol] + Dehydroepiandrosterone sulfate [extracellular space] + Bicarbonate [cytosol] -> S-glutathionyl-2-4-dinitrobenzene [extracellular space] + Dehydroepiandrosterone sulfate [cytosol] + Bicarbonate [extracellular space]
   Genes: SLCO1B1

1047. Dheas intracellular transport
   Dehydroepiandrosterone sulfate [endoplasmic reticulum] <-> Dehydroepiandrosterone sulfate [cytosol]

1048. Organic anion transporter 5 Utilized transport
   Dehydroepiandrosterone sulfate [extracellular space] <-> Dehydroepiandrosterone sulfate [cytosol]
   Genes: SLC22A10

1049. Resistance-Nodulation-Cell Division (RND) TCDB:2.A.60.1.5
   S-glutathionyl-ethacrynic-acid [cytosol] + Dehydroepiandrosterone sulfate [extracellular space] + Bicarbonate [cytosol] -> S-glutathionyl-ethacrynic-acid [extracellular space] + Dehydroepiandrosterone sulfate [cytosol] + Bicarbonate [extracellular space]
   Genes: SLCO1B1

1050. Resistance-Nodulation-Cell Division (RND) TCDB:2.A.60.1.5
   S-glutathionyl-2-4-dinitrobenzene [cytosol] + Bilirubin beta-diglucuronide [extracellular space] + Bicarbonate [cytosol] -> S-glutathionyl-2-4-dinitrobenzene [extracellular space] + Bilirubin beta-diglucuronide [cytosol] + Bicarbonate [extracellular space]
   Genes: SLCO1B1

1051. Resistance-Nodulation-Cell Division (RND) TCDB:2.A.60.1.5
   Glutathionyl-leuc4 [cytosol] + Bicarbonate [cytosol] + Leukotriene D4 ER [extracellular space] -> Glutathionyl-leuc4 [extracellular space] + Bicarbonate [extracellular space] + Leukotriene D4 ER [cytosol]
   Genes: SLCO1B1

1052. Leukotriene D4 transport
   Leukotriene D4 ER [extracellular space] <-> Leukotriene D4 ER [cytosol]

1053. Resistance-Nodulation-Cell Division (RND) TCDB:2.A.60.1.5
   Glutathionyl-leuc4 [cytosol] + Bicarbonate [cytosol] + W-hydroxyl arachidonic acid [extracellular space] -> Glutathionyl-leuc4 [extracellular space] + Bicarbonate [extracellular space] + W-hydroxyl arachidonic acid [cytosol]
   Genes: SLCO1B1

1054. Organic anion transporter 5 Utilized transport
   W-hydroxyl arachidonic acid [extracellular space] <-> W-hydroxyl arachidonic acid [cytosol]
   Genes: SLC22A10

1055. Transport of W-Hydroxyl Arachidonic Acid, Active Transport
   ATP [cytosol] + H2O [cytosol] + W-hydroxyl arachidonic acid [cytosol] -> ADP [cytosol] + H+ [cytosol] + Phosphate [cytosol] + W-hydroxyl arachidonic acid [extracellular space]

1056. Resistance-Nodulation-Cell Division (RND) TCDB:2.A.60.1.5
   S-glutathionyl-2-4-dinitrobenzene [cytosol] + Bicarbonate [cytosol] + W-hydroxyl arachidonic acid [extracellular space] -> S-glutathionyl-2-4-dinitrobenzene [extracellular space] + Bicarbonate [extracellular space] + W-hydroxyl arachidonic acid [cytosol]
   Genes: SLCO1B1

1057. Resistance-Nodulation-Cell Division (RND) TCDB:2.A.60.1.5
   S-glutathionyl-ethacrynic-acid [cytosol] + Bicarbonate [cytosol] + W-hydroxyl arachidonic acid [extracellular space] -> S-glutathionyl-ethacrynic-acid [extracellular space] + Bicarbonate [extracellular space] + W-hydroxyl arachidonic acid [cytosol]
   Genes: SLCO1B1

1058. Resistance-Nodulation-Cell Division (RND) TCDB:2.A.60.1.5
   Thromboxane-b2 [extracellular space] + Glutathionyl-leuc4 [cytosol] + Bicarbonate [cytosol] -> Thromboxane-b2 [cytosol] + Glutathionyl-leuc4 [extracellular space] + Bicarbonate [extracellular space]
   Genes: SLCO1B1

1059. Resistance-Nodulation-Cell Division (RND) TCDB:2.A.60.1.5
   Glutathionyl-leuc4 [cytosol] + Bicarbonate [cytosol] + Leukotriene A4 cytosol [extracellular space] -> Glutathionyl-leuc4 [extracellular space] + Bicarbonate [extracellular space] + Leukotriene A4 cytosol [cytosol]
   Genes: SLCO1B1

1060. Leukotriene A4 transmembrane (homo sapiens) transport
   Leukotriene A4 cytosol [extracellular space] <-> Leukotriene A4 cytosol [cytosol]
   Genes: SLC22A10

1061. Resistance-Nodulation-Cell Division (RND) TCDB:2.A.60.1.5
   S-glutathionyl-ethacrynic-acid [cytosol] + Bicarbonate [cytosol] + Leukotriene A4 cytosol [extracellular space] -> S-glutathionyl-ethacrynic-acid [extracellular space] + Bicarbonate [extracellular space] + Leukotriene A4 cytosol [cytosol]
   Genes: SLCO1B1

1062. Resistance-Nodulation-Cell Division (RND) TCDB:2.A.60.1.5
   Glutathionyl-leuc4 [cytosol] + Bicarbonate [cytosol] + Leukotriene B4(1-) [extracellular space] -> Glutathionyl-leuc4 [extracellular space] + Bicarbonate [extracellular space] + Leukotriene B4(1-) [cytosol]
   Genes: SLCO1B1

1063. Leukotriene B4 transmembrane (homo sapiens) transport
   Leukotriene B4(1-) [extracellular space] <-> Leukotriene B4(1-) [cytosol]
   Genes: SLC22A10

1064. Resistance-Nodulation-Cell Division (RND) TCDB:2.A.60.1.5
   S-glutathionyl-2-4-dinitrobenzene [cytosol] + Bicarbonate [cytosol] + Leukotriene B4(1-) [extracellular space] -> S-glutathionyl-2-4-dinitrobenzene [extracellular space] + Bicarbonate [extracellular space] + Leukotriene B4(1-) [cytosol]
   Genes: SLCO1B1

1065. Resistance-Nodulation-Cell Division (RND) TCDB:2.A.60.1.5
   S-glutathionyl-ethacrynic-acid [cytosol] + Bicarbonate [cytosol] + Leukotriene B4(1-) [extracellular space] -> S-glutathionyl-ethacrynic-acid [extracellular space] + Bicarbonate [extracellular space] + Leukotriene B4(1-) [cytosol]
   Genes: SLCO1B1

1066. Resistance-Nodulation-Cell Division (RND) TCDB:2.A.60.1.5
   Glutathionyl-leuc4 [cytosol] + Bicarbonate [cytosol] + Leukotriene E4 cytosol [extracellular space] -> Glutathionyl-leuc4 [extracellular space] + Bicarbonate [extracellular space] + Leukotriene E4 cytosol [cytosol]
   Genes: SLCO1B1

1067. Leukotriene E4 transport
   Leukotriene E4 cytosol [extracellular space] <-> Leukotriene E4 cytosol [cytosol]
   Genes: SLC22A10

1068. Resistance-Nodulation-Cell Division (RND) TCDB:2.A.60.1.5
   S-glutathionyl-2-4-dinitrobenzene [cytosol] + Bicarbonate [cytosol] + Leukotriene E4 cytosol [extracellular space] -> S-glutathionyl-2-4-dinitrobenzene [extracellular space] + Bicarbonate [extracellular space] + Leukotriene E4 cytosol [cytosol]
   Genes: SLCO1B1

1069. Resistance-Nodulation-Cell Division (RND) TCDB:2.A.60.1.5
   S-glutathionyl-ethacrynic-acid [cytosol] + Bicarbonate [cytosol] + Leukotriene E4 cytosol [extracellular space] -> S-glutathionyl-ethacrynic-acid [extracellular space] + Bicarbonate [extracellular space] + Leukotriene E4 cytosol [cytosol]
   Genes: SLCO1B1

1070. Resistance-Nodulation-Cell Division (RND) TCDB:2.A.60.1.5
   S-glutathionyl-ethacrynic-acid [cytosol] + Bilirubin monoglucuronide [extracellular space] + Bicarbonate [cytosol] -> S-glutathionyl-ethacrynic-acid [extracellular space] + Bilirubin monoglucuronide [cytosol] + Bicarbonate [extracellular space]
   Genes: SLCO1B1

1071. Resistance-Nodulation-Cell Division (RND) TCDB:2.A.60.1.5
   Glutathionyl-leuc4 [cytosol] + Prostaglandin A1(1-) [extracellular space] + Bicarbonate [cytosol] -> Glutathionyl-leuc4 [extracellular space] + Prostaglandin A1(1-) [cytosol] + Bicarbonate [extracellular space]
   Genes: SLCO1B1

1072. Resistance-Nodulation-Cell Division (RND) TCDB:2.A.60.1.5
   S-glutathionyl-2-4-dinitrobenzene [cytosol] + Prostaglandin A1(1-) [extracellular space] + Bicarbonate [cytosol] -> S-glutathionyl-2-4-dinitrobenzene [extracellular space] + Prostaglandin A1(1-) [cytosol] + Bicarbonate [extracellular space]
   Genes: SLCO1B1

1073. Resistance-Nodulation-Cell Division (RND) TCDB:2.A.60.1.5
   S-glutathionyl-2-4-dinitrobenzene [cytosol] + Prostaglandin-b1 [extracellular space] + Bicarbonate [cytosol] -> S-glutathionyl-2-4-dinitrobenzene [extracellular space] + Prostaglandin-b1 [cytosol] + Bicarbonate [extracellular space]
   Genes: SLCO1B1

1074. Resistance-Nodulation-Cell Division (RND) TCDB:2.A.60.1.5
   S-glutathionyl-ethacrynic-acid [cytosol] + Prostaglandin-b1 [extracellular space] + Bicarbonate [cytosol] -> S-glutathionyl-ethacrynic-acid [extracellular space] + Prostaglandin-b1 [cytosol] + Bicarbonate [extracellular space]
   Genes: SLCO1B1

1075. Resistance-Nodulation-Cell Division (RND) TCDB:2.A.60.1.5
   Glutathionyl-leuc4 [cytosol] + Prostaglandin-b2 [extracellular space] + Bicarbonate [cytosol] -> Glutathionyl-leuc4 [extracellular space] + Prostaglandin-b2 [cytosol] + Bicarbonate [extracellular space]
   Genes: SLCO1B1

1076. Resistance-Nodulation-Cell Division (RND) TCDB:2.A.60.1.5
   S-glutathionyl-ethacrynic-acid [cytosol] + Prostaglandin-b2 [extracellular space] + Bicarbonate [cytosol] -> S-glutathionyl-ethacrynic-acid [extracellular space] + Prostaglandin-b2 [cytosol] + Bicarbonate [extracellular space]
   Genes: SLCO1B1

1077. Resistance-Nodulation-Cell Division (RND) TCDB:2.A.60.1.5
   S-glutathionyl-2-4-dinitrobenzene [cytosol] + Prostaglandin-c2 [extracellular space] + Bicarbonate [cytosol] -> S-glutathionyl-2-4-dinitrobenzene [extracellular space] + Prostaglandin-c2 [cytosol] + Bicarbonate [extracellular space]
   Genes: SLCO1B1

1078. Resistance-Nodulation-Cell Division (RND) TCDB:2.A.60.1.5
   Glutathionyl-leuc4 [cytosol] + Prostaglandin-d1 [extracellular space] + Bicarbonate [cytosol] -> Glutathionyl-leuc4 [extracellular space] + Prostaglandin-d1 [cytosol] + Bicarbonate [extracellular space]
   Genes: SLCO1B1

1079. Resistance-Nodulation-Cell Division (RND) TCDB:2.A.60.1.5
   S-glutathionyl-2-4-dinitrobenzene [cytosol] + Prostaglandin-d1 [extracellular space] + Bicarbonate [cytosol] -> S-glutathionyl-2-4-dinitrobenzene [extracellular space] + Prostaglandin-d1 [cytosol] + Bicarbonate [extracellular space]
   Genes: SLCO1B1

1080. Resistance-Nodulation-Cell Division (RND) TCDB:2.A.60.1.5
   S-glutathionyl-ethacrynic-acid [cytosol] + Prostaglandin-d1 [extracellular space] + Bicarbonate [cytosol] -> S-glutathionyl-ethacrynic-acid [extracellular space] + Prostaglandin-d1 [cytosol] + Bicarbonate [extracellular space]
   Genes: SLCO1B1

1081. Resistance-Nodulation-Cell Division (RND) TCDB:2.A.60.1.5
   Glutathionyl-leuc4 [cytosol] + Bicarbonate [cytosol] + Prostaglandin D2 [extracellular space] -> Glutathionyl-leuc4 [extracellular space] + Bicarbonate [extracellular space] + Prostaglandin D2 [cytosol]
   Genes: SLCO1B1

1082. Organic anion transporter 5 Utilized transport
   Prostaglandin D2 [extracellular space] <-> Prostaglandin D2 [cytosol]
   Genes: SLC22A10

1083. Resistance-Nodulation-Cell Division (RND) TCDB:2.A.60.1.5
   S-glutathionyl-2-4-dinitrobenzene [cytosol] + Prostaglandin-d3 [extracellular space] + Bicarbonate [cytosol] -> S-glutathionyl-2-4-dinitrobenzene [extracellular space] + Prostaglandin-d3 [cytosol] + Bicarbonate [extracellular space]
   Genes: SLCO1B1

1084. Resistance-Nodulation-Cell Division (RND) TCDB:2.A.60.1.5
   S-glutathionyl-ethacrynic-acid [cytosol] + Prostaglandin-d3 [extracellular space] + Bicarbonate [cytosol] -> S-glutathionyl-ethacrynic-acid [extracellular space] + Prostaglandin-d3 [cytosol] + Bicarbonate [extracellular space]
   Genes: SLCO1B1

1085. Resistance-Nodulation-Cell Division (RND) TCDB:2.A.60.1.5
   Glutathionyl-leuc4 [cytosol] + Bicarbonate [cytosol] + Prostaglandin F2alpha [extracellular space] -> Glutathionyl-leuc4 [extracellular space] + Bicarbonate [extracellular space] + Prostaglandin F2alpha [cytosol]
   Genes: SLCO1B1

1086. Prostaglandin uniport
   Prostaglandin F2alpha [extracellular space] <-> Prostaglandin F2alpha [cytosol]
   Genes: SLC22A2 or SLC22A2 or SLC22A1

1087. Resistance-Nodulation-Cell Division (RND) TCDB:2.A.60.1.5
   S-glutathionyl-2-4-dinitrobenzene [cytosol] + Bicarbonate [cytosol] + Prostaglandin F2alpha [extracellular space] -> S-glutathionyl-2-4-dinitrobenzene [extracellular space] + Bicarbonate [extracellular space] + Prostaglandin F2alpha [cytosol]
   Genes: SLCO1B1

1088. Resistance-Nodulation-Cell Division (RND) TCDB:2.A.60.1.5
   S-glutathionyl-2-4-dinitrobenzene [cytosol] + Prostaglandin-f2beta [extracellular space] + Bicarbonate [cytosol] -> S-glutathionyl-2-4-dinitrobenzene [extracellular space] + Prostaglandin-f2beta [cytosol] + Bicarbonate [extracellular space]
   Genes: SLCO1B1

1089. Resistance-Nodulation-Cell Division (RND) TCDB:2.A.60.1.5
   Glutathionyl-leuc4 [cytosol] + Prostaglandin-g2 [extracellular space] + Bicarbonate [cytosol] -> Glutathionyl-leuc4 [extracellular space] + Prostaglandin-g2 [cytosol] + Bicarbonate [extracellular space]
   Genes: SLCO1B1

1090. Resistance-Nodulation-Cell Division (RND) TCDB:2.A.60.1.5
   S-glutathionyl-2-4-dinitrobenzene [cytosol] + Prostaglandin-g2 [extracellular space] + Bicarbonate [cytosol] -> S-glutathionyl-2-4-dinitrobenzene [extracellular space] + Prostaglandin-g2 [cytosol] + Bicarbonate [extracellular space]
   Genes: SLCO1B1

1091. Resistance-Nodulation-Cell Division (RND) TCDB:2.A.60.1.5
   S-glutathionyl-ethacrynic-acid [cytosol] + Prostaglandin-g2 [extracellular space] + Bicarbonate [cytosol] -> S-glutathionyl-ethacrynic-acid [extracellular space] + Prostaglandin-g2 [cytosol] + Bicarbonate [extracellular space]
   Genes: SLCO1B1

1092. Resistance-Nodulation-Cell Division (RND) TCDB:2.A.60.1.5
   S-glutathionyl-ethacrynic-acid [cytosol] + Bicarbonate [cytosol] + Prostaglandin I2 [extracellular space] -> S-glutathionyl-ethacrynic-acid [extracellular space] + Bicarbonate [extracellular space] + Prostaglandin I2 [cytosol]
   Genes: SLCO1B1

1093. Organic anion transporter 5 Utilized transport
   Prostaglandin I2 [extracellular space] <-> Prostaglandin I2 [cytosol]
   Genes: SLC22A10

1094. Formation of Prostaglandin I2
   Prostaglandin I2 <-> 15-Keto-Prostaglandin F2A  (cytosol)

1095. Transport of 15-Keto-Prostaglandin F2A, Lactate Antiport
   15-Keto-Prostaglandin F2A [cytosol] + L-Lactate [extracellular space] <-> 15-Keto-Prostaglandin F2A [extracellular space] + L-Lactate [cytosol]

1096. HMR 9622
   L-Lactate [cytosol] + Urate [extracellular space] -> L-Lactate [extracellular space] + Urate [cytosol]
   Genes: SLC22A12

1097. Transport of Prostaglandin J2, Lactate Antiport
   Prostaglandin J2 [cytosol] + L-Lactate [extracellular space] <-> Prostaglandin J2 [extracellular space] + L-Lactate [cytosol]

1098. Transport of Prostaglandin J2, Diffusion
   Prostaglandin J2 [cytosol] <-> Prostaglandin J2 [extracellular space]

1099. Transport of 6-Oxo-Prostaglandin F1Alpha, Lactate Antiport
   6-oxo-prostaglandin F1alpha [cytosol] + L-Lactate [extracellular space] <-> 6-oxo-prostaglandin F1alpha [extracellular space] + L-Lactate [cytosol]

1100. Transport of 15-Deoxy-Pgd2, Antiport with Lactate
   15-deoxy-PGD2 [cytosol] + L-Lactate [extracellular space] <-> 15-deoxy-PGD2 [extracellular space] + L-Lactate [cytosol]

1101. L lactate reversible transport via proton symport
   H+ [extracellular space] + L-Lactate [extracellular space] <-> H+ [cytosol] + L-Lactate [cytosol]
   Genes: SLC16A7 or SLC16A8 or SLC16A1 or SLC16A3 or BSG

1102. Major Facilitator(MFS) TCDB:2.A.1.13.1
   L-Lactate [cytosol] + Pyruvate [extracellular space] <-> L-Lactate [extracellular space] + Pyruvate [cytosol]
   Genes: SLC16A1

1103. Major Facilitator(MFS) TCDB:2.A.1.13.1
   2-Oxoglutarate [extracellular space] + L-Lactate [cytosol] <-> 2-Oxoglutarate [cytosol] + L-Lactate [extracellular space]
   Genes: SLC16A1

1104. Major Facilitator(MFS) TCDB:2.A.1.13.1
   2-Oxoglutarate [extracellular space] + Butyrate (n-C4:0) [cytosol] <-> 2-Oxoglutarate [cytosol] + Butyrate (n-C4:0) [extracellular space]
   Genes: SLC16A1

1105. Major Facilitator(MFS) TCDB:2.A.1.13.1
   2-Oxoglutarate [extracellular space] + (R)-3-Hydroxybutanoate [cytosol] <-> 2-Oxoglutarate [cytosol] + (R)-3-Hydroxybutanoate [extracellular space]
   Genes: SLC16A1

1106. Transport of 2-Oxoadipate by Alpha-Ketoglutarate Antiport
   2 Oxoadipate [cytosol] + 2-Oxoglutarate [extracellular space] <-> 2 Oxoadipate [extracellular space] + 2-Oxoglutarate [cytosol]

1107. Transport of Homovanillate by Oat3
   2-Oxoglutarate [extracellular space] + Homovanillate [cytosol] <-> 2-Oxoglutarate [cytosol] + Homovanillate [extracellular space]
   Genes: SLC22A8

1108. Transport of 3-Hydroxy-Glutarate, Extracellular, Antiport
   3-Hydroxy-Glutarate [cytosol] + 2-Oxoglutarate [extracellular space] <-> 3-Hydroxy-Glutarate [extracellular space] + 2-Oxoglutarate [cytosol]
   Genes: SLC22A8

1109. Transport of 2-Hydroxy-Glutarate, Extracellular, Antiport
   2-Hydroxy-Glutarate [cytosol] + 2-Oxoglutarate [extracellular space] <-> 2-Hydroxy-Glutarate [extracellular space] + 2-Oxoglutarate [cytosol]
   Genes: SLC22A8

1110. Transport of Glutarate, Extracellular, Antiport
   2-Oxoglutarate [extracellular space] + Glutarate [cytosol] <-> 2-Oxoglutarate [cytosol] + Glutarate [extracellular space]
   Genes: SLC22A8

1111. HMR 9623
   2-Oxoglutarate [cytosol] + Dehydroepiandrosterone sulfate [extracellular space] -> 2-Oxoglutarate [extracellular space] + Dehydroepiandrosterone sulfate [cytosol]
   Genes: SLC22A7 or SLC22A11

1112. Transport of Kynurenic Acid
   2-Oxoglutarate [cytosol] + 4-Hydroxy-2-quinolinecarboxylic acid [extracellular space] <-> 2-Oxoglutarate [extracellular space] + 4-Hydroxy-2-quinolinecarboxylic acid [cytosol]
   Genes: SLC22A6 or SLC22A8

1113. Transport by Oat1/Oat3 into Extracellular Space
   5-hydroxytryptophol [extracellular space] + 2-Oxoglutarate [cytosol] <-> 5-hydroxytryptophol [cytosol] + 2-Oxoglutarate [extracellular space]
   Genes: SLC22A6 or SLC22A8

1114. TCDB:2.A.29.2.4 TCDB:2.A.29.16.1
   2-Oxoglutarate [extracellular space] + Sodium [extracellular space] -> 2-Oxoglutarate [cytosol] + Sodium [cytosol]
   Genes: SLC25A19 or SLC25A21

1115. HMR 9624
   2-Oxoglutarate [cytosol] + Estrone 3-sulfate [extracellular space] -> 2-Oxoglutarate [extracellular space] + Estrone 3-sulfate [cytosol]
   Genes: SLC22A7 or SLC22A11

1116. Major Facilitator(MFS) TCDB:2.A.1.13.1
   2-Oxoglutarate [extracellular space] + Formate [cytosol] <-> 2-Oxoglutarate [cytosol] + Formate [extracellular space]
   Genes: SLC16A1

1117. Major Facilitator(MFS) TCDB:2.A.1.13.1
   2-Oxoglutarate [extracellular space] + Propionate (n-C3:0) [cytosol] <-> 2-Oxoglutarate [cytosol] + Propionate (n-C3:0) [extracellular space]
   Genes: SLC16A1

1118. Major Facilitator(MFS) TCDB:2.A.1.13.1
   2-Oxoglutarate [extracellular space] + Retinoate [cytosol] <-> 2-Oxoglutarate [cytosol] + Retinoate [extracellular space]
   Genes: SLC16A1

1119. Major Facilitator(MFS) TCDB:2.A.1.13.1
   Acetate [extracellular space] + Retinoate [cytosol] <-> Acetate [cytosol] + Retinoate [extracellular space]
   Genes: SLC16A1

1120. Major Facilitator(MFS) TCDB:2.A.1.13.1
   Acetate [cytosol] + Pyruvate [extracellular space] <-> Acetate [extracellular space] + Pyruvate [cytosol]
   Genes: SLC16A1

1121. Major Facilitator(MFS) TCDB:2.A.1.13.1
   Acetate [extracellular space] + Propionate (n-C3:0) [cytosol] <-> Acetate [cytosol] + Propionate (n-C3:0) [extracellular space]
   Genes: SLC16A1

1122. Major Facilitator(MFS) TCDB:2.A.1.13.1
   Acetate [extracellular space] + Butyrate (n-C4:0) [cytosol] <-> Acetate [cytosol] + Butyrate (n-C4:0) [extracellular space]
   Genes: SLC16A1

1123. Major Facilitator(MFS) TCDB:2.A.1.13.1
   Acetate [extracellular space] + (R)-3-Hydroxybutanoate [cytosol] <-> Acetate [cytosol] + (R)-3-Hydroxybutanoate [extracellular space]
   Genes: SLC16A1

1124. Major Facilitator(MFS) TCDB:2.A.1.13.1
   Acetate [extracellular space] + Formate [cytosol] <-> Acetate [cytosol] + Formate [extracellular space]
   Genes: SLC16A1

1125. Major Facilitator(MFS) TCDB:2.A.1.13.1
   Acetate [extracellular space] + L-Lactate [cytosol] <-> Acetate [cytosol] + L-Lactate [extracellular space]
   Genes: SLC16A1

1126. Major Facilitator(MFS) TCDB:2.A.1.13.1
   Formate [extracellular space] + L-Lactate [cytosol] <-> Formate [cytosol] + L-Lactate [extracellular space]
   Genes: SLC16A1

1127. Major Facilitator(MFS) TCDB:2.A.1.13.1
   (R)-3-Hydroxybutanoate [cytosol] + Formate [extracellular space] <-> (R)-3-Hydroxybutanoate [extracellular space] + Formate [cytosol]
   Genes: SLC16A1

1128. Major Facilitator(MFS) TCDB:2.A.1.13.1
   (R)-3-Hydroxybutanoate [cytosol] + Pyruvate [extracellular space] <-> (R)-3-Hydroxybutanoate [extracellular space] + Pyruvate [cytosol]
   Genes: SLC16A1

1129. (R)-3-Hydroxybutanoate transport via H+ symport
   (R)-3-Hydroxybutanoate [extracellular space] + H+ [extracellular space] <-> (R)-3-Hydroxybutanoate [cytosol] + H+ [cytosol]

1130. Major Facilitator(MFS) TCDB:2.A.1.13.1
   (R)-3-Hydroxybutanoate [cytosol] + Propionate (n-C3:0) [extracellular space] <-> (R)-3-Hydroxybutanoate [extracellular space] + Propionate (n-C3:0) [cytosol]
   Genes: SLC16A1

1131. Major Facilitator(MFS) TCDB:2.A.1.13.1
   (R)-3-Hydroxybutanoate [cytosol] + L-Lactate [extracellular space] <-> (R)-3-Hydroxybutanoate [extracellular space] + L-Lactate [cytosol]
   Genes: SLC16A1

1132. Major Facilitator(MFS) TCDB:2.A.1.13.1
   (R)-3-Hydroxybutanoate [cytosol] + Butyrate (n-C4:0) [extracellular space] <-> (R)-3-Hydroxybutanoate [extracellular space] + Butyrate (n-C4:0) [cytosol]
   Genes: SLC16A1

1133. Major Facilitator(MFS) TCDB:2.A.1.13.1
   (R)-3-Hydroxybutanoate [cytosol] + Retinoate [extracellular space] <-> (R)-3-Hydroxybutanoate [extracellular space] + Retinoate [cytosol]
   Genes: SLC16A1

1134. Major Facilitator(MFS) TCDB:2.A.1.13.1
   Propionate (n-C3:0) [extracellular space] + Retinoate [cytosol] <-> Propionate (n-C3:0) [cytosol] + Retinoate [extracellular space]
   Genes: SLC16A1

1135. Major Facilitator(MFS) TCDB:2.A.1.13.1
   Propionate (n-C3:0) [cytosol] + Pyruvate [extracellular space] <-> Propionate (n-C3:0) [extracellular space] + Pyruvate [cytosol]
   Genes: SLC16A1

1136. Major Facilitator(MFS) TCDB:2.A.1.13.1
   Butyrate (n-C4:0) [cytosol] + Propionate (n-C3:0) [extracellular space] <-> Butyrate (n-C4:0) [extracellular space] + Propionate (n-C3:0) [cytosol]
   Genes: SLC16A1

1137. Major Facilitator(MFS) TCDB:2.A.1.13.1
   Butyrate (n-C4:0) [extracellular space] + Retinoate [cytosol] <-> Butyrate (n-C4:0) [cytosol] + Retinoate [extracellular space]
   Genes: SLC16A1

1138. Butyrate Transport by Smct1
   Butyrate (n-C4:0) [extracellular space] + Sodium [extracellular space] <-> Butyrate (n-C4:0) [cytosol] + Sodium [cytosol]
   Genes: SLC5A8

1139. Butyrate transport via proton symport, reversible
   Butyrate (n-C4:0) [extracellular space] + H+ [extracellular space] <-> Butyrate (n-C4:0) [cytosol] + H+ [cytosol]
   Genes: SLC16A1

1140. Butyrate transport (diffusion)
   Butyrate (n-C4:0) [extracellular space] <-> Butyrate (n-C4:0) [cytosol]
   Genes: SLC27A6 or FABP3 or SLC27A1 or CD36 or SLC27A3 or FABP2 or FABP1 or FABP7 or FABP5 or SLC27A4 or FABP6 or FABP4 or FABP12 or FABP9

1141. Major Facilitator(MFS) TCDB:2.A.1.13.1
   Butyrate (n-C4:0) [cytosol] + Pyruvate [extracellular space] <-> Butyrate (n-C4:0) [extracellular space] + Pyruvate [cytosol]
   Genes: SLC16A1

1142. Major Facilitator(MFS) TCDB:2.A.1.13.1
   Butyrate (n-C4:0) [cytosol] + Formate [extracellular space] <-> Butyrate (n-C4:0) [extracellular space] + Formate [cytosol]
   Genes: SLC16A1

1143. Major Facilitator(MFS) TCDB:2.A.1.13.1
   Butyrate (n-C4:0) [cytosol] + L-Lactate [extracellular space] <-> Butyrate (n-C4:0) [extracellular space] + L-Lactate [cytosol]
   Genes: SLC16A1

1144. Major Facilitator(MFS) TCDB:2.A.1.13.1
   L-Lactate [extracellular space] + Retinoate [cytosol] <-> L-Lactate [cytosol] + Retinoate [extracellular space]
   Genes: SLC16A1

1145. Retinoic acid transport
   Retinoate [cytosol] <-> Retinoate [extracellular space]

1146. Major Facilitator(MFS) TCDB:2.A.1.13.1
   Pyruvate [extracellular space] + Retinoate [cytosol] <-> Pyruvate [cytosol] + Retinoate [extracellular space]
   Genes: SLC16A1

1147. Pyruvate Transport by Smct1
   Sodium [extracellular space] + Pyruvate [extracellular space] <-> Sodium [cytosol] + Pyruvate [cytosol]
   Genes: SLC5A8

1148. Pyruvate transport in via proton symport
   H+ [extracellular space] + Pyruvate [extracellular space] <-> H+ [cytosol] + Pyruvate [cytosol]
   Genes: SLC16A3 or SLC16A7 or SLC16A1